Compound: D-Man-alpha-(1->3)-D-Glc-beta-(1->4)-D-Glc-alpha-1-diphospho-ditrans,octacis-undecaprenol
KEGG compound C19855

Properties:
Formula: C73H122O22P2
Exact mass: 1412.7903
Mol weight: 1413.68

Reactions:
UDP-glucuronate + D-Man-alpha-(1->3)-D-Glc-beta-(1->4)-D-Glc-alpha-1-diphospho-ditrans,octacis-undecaprenol <=> UDP + D-GlcA-beta-(1->2)-D-Man-alpha-(1->3)-D-Glc-beta-(1->4)-D-Glc-alpha-1-diphospho-ditrans,octacis-undecaprenol (R09732, EC 2.4.1.264)
GDP-mannose + D-Glc-beta-(1->4)-Glc-alpha-1-diphospho-ditrans,octacis-undecaprenol <=> GDP + D-Man-alpha-(1->3)-D-Glc-beta-(1->4)-D-Glc-alpha-1-diphospho-ditrans,octacis-undecaprenol (R09733, EC 2.4.1.252)

Classification:
Lipids > PR  Prenol lipids > PR03 Polyprenols > PR0303 Bactoprenol diphosphates

Cross-references:
PubChem: 135626322
